Methionine Metabolism in an unnamed organism
Subsystem of  (BioModels MODEL2408040001), a genome-scale metabolic model of an unnamed organism. It holds 20 reactions and 19 genes.

1. O-acetylhomoserine (thiol)-lyase (AHSERL2r), EC 4.2.99.9
   Hydrogen sulfide + O-Acetyl-L-homoserine <-> H+ + Acetate + L-Homocysteine  (cytoplasm)
   Genes: SCO1294 or SCO4958

2. cystathionine gamma-synthase (METB1r), EC 4.2.99.9
   L-Cysteine + O-Acetyl-L-homoserine <-> H+ + Acetate + L-Cystathionine  (cytoplasm)
   Genes: SCO1294 or SCO4958

3. cystathionine b-lyase (CYSTL), EC 4.4.1.8
   H2O + L-Cystathionine -> Ammonium + Pyruvate + L-Homocysteine  (cytoplasm)
   Genes: SCO0435 or SCO0731

4. adenosylhomocysteinase (AHC), EC 3.3.1.1
   H2O + S-Adenosyl-L-homocysteine <-> Adenosine + L-Homocysteine  (cytoplasm)
   Genes: SCO3023

5. homocysteine S-methyltransferase (HCYSMT), EC 2.1.1.10
   S-Adenosyl-L-methionine + L-Homocysteine -> H+ + S-Adenosyl-L-homocysteine + L-Methionine  (cytoplasm)
   Genes: SCO6137

6. methionine adenosyltransferase (METAT), EC 2.5.1.6
   H2O + ATP + L-Methionine -> Diphosphate + Phosphate + S-Adenosyl-L-methionine  (cytoplasm)
   Genes: SCO1476

7. methionine oxidation (spontaneous) (METOX1s)
   Hydrogen peroxide + L-Methionine -> H2O + L-Methionine Sulfoxide  (cytoplasm)
   Genes: none (spontaneous)

8. L-methionine-S-oxide reductase (METSOXR1), EC 1.8.4.5
   Reduced thioredoxin + L-Methionine Sulfoxide -> H2O + L-Methionine + Oxidized thioredoxin  (cytoplasm)
   Genes: SCO4956 and (SCO0885 or SCO3889 or SCO5419 or SCO5438)

9. methionine oxidation 2 (spontaneous) (METOX2s)
   Hydrogen peroxide + L-Methionine -> H2O + L-methionine-R-sulfoxide  (cytoplasm)
   Genes: none (spontaneous)

10. L-methionine-R-sulfoxide reductase (METSOXR2), EC 1.8.4.14
   Reduced thioredoxin + L-methionine-R-sulfoxide -> H2O + L-Methionine + Oxidized thioredoxin  (cytoplasm)
   Genes: SCO6061 and (SCO0885 or SCO3889 or SCO5419 or SCO5438)

11. methionine synthase (METS), EC 2.1.1.13
   5-Methyltetrahydrofolate + L-Homocysteine -> H+ + 5,6,7,8-Tetrahydrofolate + L-Methionine  (cytoplasm)
   Genes: SCO1657

12. 5-methyltetrahydropteroyltriglutamate-homocysteine S-methyltransferase (MHPGLUT), EC 2.1.1.14
   L-Homocysteine + 5-Methyltetrahydropteroyltri-L-glutamate -> L-Methionine + Tetrahydropteroyltri-L-glutamate  (cytoplasm)
   Genes: SCO0985

13. homoserine O-succinyltransferase (HSST), EC 2.3.1.46
   Succinyl-CoA + L-Homoserine -> Coenzyme A + O-Succinyl-L-homoserine  (cytoplasm)

14. O-succinylhomoserine lyase (L-cysteine) (SHSL1), EC 4.2.99.9
   L-Cysteine + O-Succinyl-L-homoserine -> H+ + Succinate + L-Cystathionine  (cytoplasm)
   Genes: SCO1294 or SCO4958

15. O-succinylhomoserine lyase (H2S) (SHSL2), EC 4.2.99.9
   Hydrogen sulfide + O-Succinyl-L-homoserine -> H+ + Succinate + L-Homocysteine  (cytoplasm)
   Genes: SCO1294 or SCO4958

16. O-succinylhomoserine lyase (elimination) (SHSL4), EC 4.2.99.9
   H2O + O-Succinyl-L-homoserine -> H+ + Ammonium + Succinate + 2-Oxobutanoate  (cytoplasm)
   Genes: SCO1294 or SCO4958

17. spermidine synthase (SPMS), EC 2.5.1.16
   S-Adenosylmethioninamine + Putrescine -> H+ + 5-Methylthioadenosine + Spermidine  (cytoplasm)
   Genes: SCO3655 or SCO2455

18. 5'-methylthioadenosine phosphorylase (MTAP), EC 2.4.2.28
   Phosphate + 5-Methylthioadenosine -> Adenine + 5-Methylthio-5-deoxy-D-ribose 1-phosphate  (cytoplasm)
   Genes: SCO3188

19. 5-methylthioribose-1-phosphate isomerase (MTRI), EC 5.3.1.23
   5-Methylthio-5-deoxy-D-ribose 1-phosphate <-> 5-Methylthio-5-deoxy-D-ribulose 1-phosphate  (cytoplasm)
   Genes: SCO3014

20. spermine synthase (SPRMS), EC 2.5.1.22
   S-Adenosylmethioninamine + Spermidine -> H+ + 5-Methylthioadenosine + Spermine  (cytoplasm)
   Genes: SCO3655 or SCO2455